hsa-miR-548g-5p
Homo sapiens, miRTarBase

Content: experimentally tested microRNA to target interactions; genes are those of the organism named

Weak evidence from HITS-CLIP, PMID 19536157 (4):
- CD209 (CD209 molecule)
- CHERP (calcium homeostasis endoplasmic reticulum protein)
- GRAMD2B (GRAM domain containing 2B)
- MUC21 (mucin 21, cell surface associated)

Weak evidence from HITS-CLIP, PMID 21572407 (4):
NWD1, PPFIBP1, SLC30A7, WNK3

Weak evidence from HITS-CLIP, PMID 23313552 (12):
- SOD2 (superoxide dismutase 2)
- CRAMP1 (cramped chromatin regulator 1)
- CAMSAP1 (calmodulin regulated spectrin associated protein 1)
- GPR137C (G protein-coupled receptor 137C)
- FKBP15 (FKBP prolyl isomerase family member 15)
- DCAF7 (DDB1 and CUL4 associated factor 7)
- UBXN7 (UBX domain protein 7)
- SNX19 (sorting nexin 19)
- CYB561 (cytochrome b561)
- CNEP1R1 (CTD nuclear envelope phosphatase 1 regulatory subunit 1)
- AMMECR1L (AMMECR1 like)
- KIAA0513 (KIAA0513)

Weak evidence from HITS-CLIP, PMID 23706177 (3):
DIP2A MTHFD1 UBXN2A

Weak evidence from HITS-CLIP, PMID 23824327 (23):
- TMTC1 (transmembrane O-mannosyltransferase targeting cadherins 1)
- ENAH (ENAH actin regulator)
- AUTS8 (Autism, susceptibility to, 8)
- RAB23 (RAB23, member RAS oncogene family)
- C19orf44 (chromosome 19 open reading frame 44)
- MLLT6 (MLLT6, PHD finger containing)
- VCF1 (VCP nuclear cofactor family member 1)
- HRK (harakiri, BCL2 interacting protein)
- PTPN14 (protein tyrosine phosphatase non-receptor type 14)
- SPOP (speckle type BTB/POZ protein)
- ZZZ3 (zinc finger ZZ-type containing 3)
- TAOK3 (TAO kinase 3)
- PEX26 (peroxisomal biogenesis factor 26)
- ODF4 (outer dense fiber of sperm tails 4)
- RAB30 (RAB30, member RAS oncogene family)
- CCDC127 (coiled-coil domain containing 127)
- NHLRC2 (NHL repeat containing 2)
- COL12A1 (collagen type XII alpha 1 chain)
- DNAJC21 (DnaJ heat shock protein family (Hsp40) member C21)
- ZNF429 (zinc finger protein 429)
- EMP2 (epithelial membrane protein 2)
- AVPR1A (arginine vasopressin receptor 1A)
- ZBTB33 (zinc finger and BTB domain containing 33)

Weak evidence from HITS-CLIP, PMID 27418678 (3):
LAMP2, LRTM1, RPRD2

Weak evidence from PAR-CLIP, PMID 20371350 (19):
ACVR2A, CBX3, CCDC80, CEP43, CLVS2, DESI1, HCFC2, KCNJ2, MAPK8, NFYA, PRNP, RRAGD, SNRPD3, TMEM41A, TMPPE, ZDHHC18, ZMYND11, ZNF107, ZNF680

Weak evidence from PAR-CLIP, PMID 21572407 (64):
- GATA6 (GATA binding protein 6)
- NKAPD1 (NKAP domain containing 1)
- ENPP4 (ectonucleotide pyrophosphatase/phosphodiesterase 4)
- EDEM1 (ER degradation enhancing alpha-mannosidase like protein 1)
- SFTPA1 (surfactant protein A1)
- POGZ (pogo transposable element derived with ZNF domain)
- HNRNPF (heterogeneous nuclear ribonucleoprotein F)
- ZNF772 (zinc finger protein 772)
- E2F8 (E2F transcription factor 8)
- ETS2 (ETS proto-oncogene 2, transcription factor)
- HBP1 (HMG-box transcription factor 1)
- EVI5L (ecotropic viral integration site 5 like)
- TRIM33 (tripartite motif containing 33)
- PRKACB (protein kinase cAMP-activated catalytic subunit beta)
- GDNF (glial cell derived neurotrophic factor)
- ELMOD2 (ELMO domain containing 2)
- TENT2 (terminal nucleotidyltransferase 2)
- LCLAT1 (lysocardiolipin acyltransferase 1)
- MLEC (malectin)
- ARL8A (ARF like GTPase 8A)
- WDR26 (WD repeat domain 26)
- MCC (MCC regulator of Wnt signaling pathway)
- MKX (mohawk homeobox)
- CHEK2 (checkpoint kinase 2)
- ZNF678 (zinc finger protein 678)
- WBP4 (WW domain binding protein 4)
- ITGA2 (integrin subunit alpha 2)
- CFL2 (cofilin 2)
- INCENP (inner centromere protein)
- MYZAP (myocardial zonula adherens protein)
- GIGYF1 (GRB10 interacting GYF protein 1)
- ZBTB18 (zinc finger and BTB domain containing 18)
- CYP2U1 (cytochrome P450 family 2 subfamily U member 1)
- ESYT1 (extended synaptotagmin 1)
- MYBL1 (MYB proto-oncogene like 1)
- GNPTAB (N-acetylglucosamine-1-phosphate transferase subunits alpha and beta)
- MBNL1 (muscleblind like splicing regulator 1)
- CALM1 (calmodulin 1)
- MBNL3 (muscleblind like splicing regulator 3)
- MAVS (mitochondrial antiviral signaling protein)
- USP13 (ubiquitin specific peptidase 13)
- SLC6A8 (solute carrier family 6 member 8)
- ZXDA (zinc finger X-linked duplicated A)
- DBN1 (drebrin 1)
- RCAN2 (regulator of calcineurin 2)
- MARCKS (myristoylated alanine rich protein kinase C substrate)
- ZNF598 (zinc finger protein 598, E3 ubiquitin ligase)
- ARC (activity regulated cytoskeleton associated protein)
- TNFRSF11A (TNF receptor superfamily member 11a)
- STOX2 (storkhead box 2)
- NDRG1 (N-myc downstream regulated 1)
- ARHGAP12 (Rho GTPase activating protein 12)
- FBXO8 (F-box protein 8)
- MFF (mitochondrial fission factor)
- AGO3 (argonaute RISC catalytic component 3)
- RORA (RAR related orphan receptor A)
- ZNF367 (zinc finger protein 367)
- WASL (WASP like actin nucleation promoting factor)
- BMP3 (bone morphogenetic protein 3)
- SAMD8 (sterile alpha motif domain containing 8)
- CEP55 (centrosomal protein 55)
- PAICS (phosphoribosylaminoimidazole carboxylase and phosphoribosylaminoimidazolesuccinocarboxamide synthase)
- ACBD5 (acyl-CoA binding domain containing 5)
- CHIC1 (cysteine rich hydrophobic domain 1)

Weak evidence from PAR-CLIP, PMID 22012620 (15):
- RAVER2 (ribonucleoprotein, PTB binding 2)
- GRAMD4 (GRAM domain containing 4)
- FAM241A (family with sequence similarity 241 member A)
- CDK19 (cyclin dependent kinase 19)
- ADARB2 (adenosine deaminase RNA specific B2 (inactive))
- LINC00598 (long independently transcribed non-coding RNA 598)
- ADSS2 (adenylosuccinate synthase 2)
- ANKRD50 (ankyrin repeat domain 50)
- LINC02873 (long independently transcribed non-coding RNA 2873)
- TEAD1 (TEA domain transcription factor 1)
- RAB8B (RAB8B, member RAS oncogene family)
- ZNF93 (zinc finger protein 93)
- NUP58 (nucleoporin 58)
- CCNL2 (cyclin L2)
- MALT1 (MALT1 paracaspase)

Weak evidence from PAR-CLIP, PMID 22100165 (8):
- POLI (DNA polymerase iota)
- ZNF701 (zinc finger protein 701)
- RCC2 (regulator of chromosome condensation 2)
- CRYBG3 (crystallin beta-gamma domain containing 3)
- OTUD7A (OTU deubiquitinase 7A)
- ZNF525 (zinc finger protein 525)
- FOXP1 (forkhead box P1)
- ADRB1 (adrenoceptor beta 1)

Weak evidence from PAR-CLIP, PMID 22291592 (1):
ARIH1

Weak evidence from PAR-CLIP, PMID 23446348 (37):
AGFG1 CEP350 CREBL2 DEK ELOVL5 ERCC4 F8A2 F8A3 FYRD1 GRB10 IMPA1 ITM2C KPNA6 LAPTM4B LDLR LNPEP LRRC55 MCM7 MCRIP2 MED12L MOB1B MTHFD2 NIPA1 PPTC7 PSMA2
QKI RAN RNF11 RNF111 SF3B3 SMAD4 SPART UBE2D3 UBN2 ZNF154 ZNF691 ZNRF2

Weak evidence from PAR-CLIP, PMID 23592263 (47):
KIF13A, SEC23A, ARL5B, PATL1, WNT7B, EXT2, WDR45B, BLCAP, PDRG1, CCND2, STX6, BTF3L4, PPP2R5E, TMBIM6, EOGT, DDX39B, CGAS, SGK1, ANKRD11, ELL2, LRRC45, SMG1, EIF4EBP2, H3-5, SOX4,
GMFB, DICER1, CCNA2, H3-3B, PITPNA, ATP6V1B2, ZFYVE26, ANKEF1, ARPP19, STX16, NFIB, BRWD3, SELENOT, CNOT4, YY1, SLC48A1, MMGT1, MIGA2, FZD6, DLG5, LFNG, MTMR6

Weak evidence from PAR-CLIP, PMID 23708386 (1):
- ROCK1 (Rho associated coiled-coil containing protein kinase 1)

Weak evidence from PAR-CLIP, PMID 24398324 (11):
CCNL1, G3BP2, NBPF11, PLEKHF2, PPP1R15B, PTBP2, SEMA4C, SKIL, SVOP, TUBB2A, ZNF622

Weak evidence from PAR-CLIP, PMID 26701625 (7):
ZBTB7B, SECISBP2L, EREG, CALM3, TMEM68, CNNM2, FXR1

Weak evidence from PAR-CLIP, PMID 27292025 (4):
ATP6V0E1, EVC, SLC45A4, SP140L
